Probable galactarate transporter (garP, b3127, UniProt P0AA80); also called D-galactarate permease

Organism: Escherichia coli K-12 MG1655
Location: Cell inner membrane; Multi-pass membrane protein
General function: Involved in transporter activity
Specific function: Uptake of D-galactarate

Metabolites:
Galactaric acid; Glucaric acid; Glyceric acid; Hydrogen ion

Gene Ontology:
Component: cell part; integral to membrane; intrinsic to membrane; membrane part
Function: transporter activity
Process: establishment of localization; transmembrane transport; transport

References:
PMID 9278503, PMID 15919996, PMID 16738553, PMID 9772162, PMID 10762278